# rybB

Organism: Escherichia coli K-12 MG1655
Source: RegulonDB 14.5
Location: 887979-888057, reverse strand
Promoter sequences: the transcription start is the capital letter

Genes in order:
1. rybB (b4417): small regulatory RNA RybB

Transcription units:
- rybB, from promoter rybBp (sigma24), start 0 from rybB, sequence aaaatgaaatttttttgcacaaccgcagaacttttccgcagggcatcagtcttaattagtGccactgcttttctttgatgt; activated by DksA, DksA-ppGpp; repressed by NsrR. Strong evidence, PMID 14602901, 31540875, 17416652, 17007876.
